Text mining of the figure suggests these Homo sapiens genes: FMOD, STRAP, LTBP3, ENG, JUN, DAB2, RNF111, TGFB2, SKIL, PML, HIPK2, TGFBR3, SKI, TGFBI, INHA, INHBB, GDF9, INHBA, INHBC, IGSF1, ACVR2A, BMPR2, ACVR2B, SMURF1, SMURF2, TGFBR1, NCOA3

Caption: (a) One subcluster identified by our method consists of proteins presumably involved in the TGF-β signaling pathway. (b) Detailed interpretation of the relationships between each protein from the subcluster. On the basis of the Ingenuity Pathway Analysis 5.0, the 35 blue-green proteins on the circle participate in the TGF-β signaling pathway, and the 10 red proteins inside the circle are unrelated. The violet proteins outside the circle are common neighbors that do not belong to the subcluster in panel a. Red lines represent significant protein pairs, green lines represent direct protein–protein interactions, and yellow lines represent both.
Paper: Local Network Topology in Human Protein Interaction Data Predicts Functional Association. Hua Li, et al. PLoS One. 2009;4(7):e6410. PMC2713831, F5
Pathway figure: Local Network Topology in Human Protein Interaction Data Predicts Functional Association
